MNXR203319: reaction in the MetaNetX namespace

Reaction: diphosphate + ent-trachylobane = ent-copalyl diphosphate
Mass and charge balanced.
Compounds:
- diphosphate (MNXM11; chebi:33019), HO7P2, charge -3, SMILES [H]OP(=O)([O-])OP(=O)([O-])[O-]
- ent-trachylobane (MNXM1411866; chebi:231826), C20H32, charge 0, SMILES CC1(C)CCC[C@]2(C)[C@@H]1CC[C@@]13CC4[C@@H](C[C@H]12)C4(C)C3
- ent-copalyl diphosphate (MNXM720; chebi:58553), C20H33O7P2, charge -3, SMILES C=C1CC[C@@H]2C(C)(C)CCC[C@@]2(C)[C@@H]1CC/C(C)=C/COP(=O)([O-])OP(=O)([O-])[O-]

The same reaction in each source database:
- Rhea 81219: ent-copalyl diphosphate = ent-trachylobane + diphosphate
